CDC34 (SGD:S000002461)
GO-CAM causal activity model. Organism: Saccharomyces cerevisiae S288C.

Annotated activities:
- CDC34 acts in protein autoubiquitination [mutant phenotype: PMID 8383676]
- CDC34 acts in G2/M transition of mitotic cell cycle [genetic interaction: PMID 7954792]
- CDC34 acts in ubiquitin-dependent protein catabolic process [direct assay: PMID 9346239]
- CDC34 acts in SCF-dependent proteasomal ubiquitin-dependent protein catabolic process [direct assay: PMID 9346238]
- CDC34 acts in protein polyubiquitination [direct assay: PMID 1848239]
- CDC34 has ubiquitin-protein transferase activity [direct assay: PMID 2842867]
Other statements:
- CDC34 (contributes to ubiquitin protein ligase activity) [direct assay: PMID 9346238]
- CDC34 (contributes to ubiquitin-protein transferase activity) [direct assay: PMID 9346239]
- CDC34 (located in cytoplasm) [direct assay: PMID 11080155]
- CDC34 (located in nucleus) [direct assay: PMID 8164658]
- CDC34 (part of SCF ubiquitin ligase complex) [direct assay: PMID 9346238]